Left side:
- an acyl-3-O-(beta-D-galactosyl)-sn-glycerol [monoacyl-3-O-(β-D-galactosyl)-sn-glycerol]: CHEBI:141434; formula C10H17O9R, charge 0; SMILES [1*]OC[C@H](CO[C@@H]1O[C@H](CO)[C@H](O)[C@H](O)[C@H]1O)O[2*]
- H2O [water]: CHEBI:15377; formula H2O, charge 0; SMILES O
Right side:
- 3-beta-D-galactosyl-sn-glycerol [3-O-β-D-galactopyranosyl-sn-glycerol]: CHEBI:15754; formula C9H18O8, charge 0; SMILES OC[C@@H](O)CO[C@@H]1O[C@H](CO)[C@H](O)[C@H](O)[C@H]1O
- a fatty acid [fatty acid anion]: CHEBI:28868; formula CO2R, charge -1; SMILES *C(=O)[O-]
- H(+) [hydron]: CHEBI:15378; formula H, charge 1; SMILES [H+]
Reaction SMILES (left to right): [1*]OC[C@H](CO[C@@H]1O[C@H](CO)[C@H](O)[C@H](O)[C@H]1O)O[2*].[H]O[H]>>OC[C@@H](O)CO[C@@H]1O[C@H](CO)[C@H](O)[C@H](O)[C@H]1O.*C(=O)[O-].[H+]
Status: approved, chemically balanced.

Literature: PMID:236765

These participants make up RHEA:57088: an acyl-3-O-(beta-D-galactosyl)-sn-glycerol + H2O = 3-beta-D-galactosyl-sn-glycerol + a fatty acid + H(+)
Comment: RHEA:57088 part of RHEA:13189
General form of 2 reaction(s):
- a 2-acyl-3-O-(beta-D-galactosyl)-sn-glycerol + H2O = 3-beta-D-galactosyl-sn-glycerol + a fatty acid + H(+) (RHEA:78095)
- a 1-acyl-3-O-(beta-D-galactosyl)-sn-glycerol + H2O = 3-beta-D-galactosyl-sn-glycerol + a fatty acid + H(+) (RHEA:78099)
